Epac: novel cyclic-adenosinemonophosphate (cAMP) mediators
The role of Epac proteins, novel cAMP mediators, in the regulation of immune, lung and neuronal function. Maria Grandoch, et al. Br J Pharmacol. 2010 Jan;159(2):265-284. PMC2825350, F1

Epac: novel cyclic-adenosinemonophosphate (cAMP) mediators. Epac-driven signalling pathway. cAMP-modulating receptors are indicated in gray, small GTPases are presented in orange; other effectors are depicted in blue, and distinct cellular responses are shown in salmon. Epac2 is recruited by activated H-Ras to the plasma membrane, and Epac1 is regulated by the microtubule network. Inset, schematic representation of Epac1 and Epac1. AC, adenylyl cyclase; CDC25HD, guanine exchange factor domain; DEP, dishevelled, Egl-10, pleckstrin domain; ERK1/2, extracellular signal-regulated kinases 1 and 2; PKB/Akt, protein kinase B/Akt; PLC, phospholipase C; PLD, phospholipase D; RA, Ras-associating domain; REM, Ras-exchanger motif.
